MNXR116330: RXN-10113.c

Reaction: phenol (MNXM320) + chloride (MNXM735978) + Acceptor (MNXM8975) = a reduced two electron carrier (MNXM36) + 2-chlorophenol (MNXM8057)
Not balanced or not checked.
Compounds:
- phenol (MNXM320; chebi:15882), C6H6O, charge 0, SMILES OC1=CC=CC=C1
- chloride (MNXM735978; chebi:17996), Cl, charge -1, SMILES [Cl-]
- Acceptor (MNXM8975; keggC:C00028)
- a reduced two electron carrier (MNXM36; metacycM:Donor-H2), H4*, charge 0, SMILES [H][*]([H])([H])[H]
- 2-chlorophenol (MNXM8057; chebi:47083), C6H5ClO, charge 0, SMILES OC1=C(Cl)C=CC=C1
EC numbers: 1.21.99.M3; 1.97.1.-

The same reaction in each source database:
- MetaCyc RXN-10113: phenol + chloride + an oxidized electron carrier + H+ <= 2-chlorophenol + a reduced two electron carrier
- ModelSEED rxn20864 (RXN-10113.c): 2-Chlorophenol + Donor-H2 = H+ + Cl- + Phenol + Acceptor
